Pathway figure: TRIP12 in the DNA damage repair (DDR) pathway in response to DNA double-strand break (DSB) [,,,,,,]
Paper: E3 Ubiquitin Ligase TRIP12: Regulation, Structure, and Physiopathological Functions. Manon Brunet, et al. Int J Mol Sci. 2020 Nov;21(22):8515. PMC7697007, F7
Possible Homo sapiens genes, matched automatically to the figure's text: TRIP12, ATM, RNF8, RNF168, USP7, BRCA1
Possible Mus musculus genes, matched automatically to the figure's text: Trip12, Atm, Rnf8, Rnf168, Usp7, Brca1

Caption: Schematic representation of TRIP12 in the DNA damage repair (DDR) pathway in response to DNA double-strand break (DSB) [,,,,,,]. In response to double-strand breaks (DSB), ATM, RNF8, and RNF168 are recruited on the damage and trigger the propagation of the ubiquitination of H2A and H2AX far from the initial DNA lesions. TRIP12 controls the nuclear pool of RNF168 for the ubiquitination of chromatin after DNA disruption. Indeed, TRIP12 ubiquitinates and induces the degradation of RNF168 by the proteasome. TRIP12 controls Ubiquitin-Specific Peptidase 7 (USP7) ubiquitination, which in turn stabilizes it.
